Styrene degradation in an unnamed organism
Subsystem of hp26695 (BioModels MODEL2404260001), a genome-scale metabolic model of an unnamed organism. It holds 1 reaction and 1 gene.
The model assigns no subsystems; reactions are grouped by the KEGG pathway of their KEGG reaction, so a group may be only a fragment of its pathway.

1. Amidase (AMID2), EC 3.5.1.4
   2 Phenylacetamide + H2O → Phenylacetic acid + Ammonium  (cytosol)
   Genes: amiE
   KEGG R02540